Pathway figure: Bile acids as global regulators of hepatic nutrient metabolism
Paper: Bile acids as global regulators of hepatic nutrient metabolism. Phillip B. Hylemon, et al. Liver Res. 2017 Jun;1(1):10-16. PMC5673281, F3
Possible Homo sapiens genes, matched automatically to the figure's text: EGFR, SRC, PDK1, SPHK2

Caption: Conjugated bile acids (CBA) or S1P activate S1PR2, which then activates the epidermal growth factor receptor (EGFR) followed by ERK1/2 and AKT activation (phosphorylation). Then, ERK1/2 phosphorylates nuclear SphK2 to stimulate S1P synthesis and inhibition of histone deacetylase 1 and 2 (HDAC1/2) to stimulate gene expression. Activation of the AKT signaling pathway results in the phosphorylation and activation of PKCζ by phosphoinositide-dependent protein kinase-1 (PDK-1). PKCζ phosphorylates FXR-α, thereby stimulating SHP induction. SHP is also phosphorylated by PKCζ, which allows interaction with nuclear HDAC1/2, G9A histone lysine methyltransferase (G9a) and chromatin-remodeling enzymes (not shown) allow the deacetylation and methylation of histones as well as chromatin remodeling to elicit repression of gene expression. In this manner, S1P and SHP may act as “biologic rheostats” to regulate expression of hepatic genes by epigenetic mechanisms during the feed/fast cycle.
